MNXR142866: Neocasomorphin exchange

Reaction: Neocasomorphin [side 1] = Neocasomorphin [side 2]
Mass and charge balanced. Transport between compartments.
Compounds:
- Neocasomorphin (MNXM1363648; biggM:CE2916), C35H51N6O10, charge -1, SMILES CC[C@H](C)[C@H]([NH+]=C([O-])[C@H]1CCCN1C(=O)[C@@H](CCC(=O)[O-])[NH+]=C([O-])[C@@H]([NH+]=C([O-])[C@H]1CCCN1C(=O)[C@H]([NH3+])CC1=CC=C(O)C=C1)C(C)C)C(=O)[O-]

The same reaction in each source database:
- BiGG EX_CE2916_e (Neocasomorphin exchange): Neocasomorphin [model boundary] = Neocasomorphin [extracellular]
